A KEGG ortholog group

[Reactions catalysed]
D-Glucosamine 6-phosphate <=> D-Galactosamine 6-phosphate (R12220)

[Pathways]
Amino sugar and nucleotide sugar metabolism (map00520)
Metabolic pathways (map01100)
Biosynthesis of nucleotide sugars (map01250)

[Modules]
UDP-GalNAc biosynthesis, Fru-6P => UDP-GalNAc (M01002)

[Functional classification]
Enzymes > 5. Isomerases > 5.1  Racemases and epimerases > 5.1.3  Acting on carbohydrates and derivatives > 5.1.3.42  this ortholog

Name of this ortholog: D-glucosamine-6-phosphate 4-epimerase
KEGG ortholog K28125
EC: 5.1.3.42

[Cross-references]
COG: COG2222

[References]
Dadashipour M et al. Identification of a Direct Biosynthetic Pathway for UDP-N-Acetylgalactosamine from Glucosamine-6-Phosphate in Thermophilic Crenarchaeon Sulfolobus tokodaii. J Bacteriol 200:e00048-18 (2018) doi:10.1128/JB.00048-18
